Gene expression profiles related to key synthetic pathways of cold stress in A catechu
Deciphering the molecular signatures of tropical Areca catechu L. under cold stress: an integrated physiological and transcriptomic analysis. Han Li, et al. Front Plant Sci. 2025;16(NA). PMC12321864, F9

Gene expression profiles related to key synthetic pathways of cold stress in A catechu. The numbers in the legend indicate the log2FC value of the gene after treatment compared to the control (C0h). (A) Expression profiles of key genes in the growth hormone signaling pathway. (B) Expression profiles of key genes of the alkaloid synthesis pathway, GOT, ASP, LS, and PPAR. (C) Expression profiles of key genes in the flavonoid biosynthetic pathway. (D) Expression profiles of key genes in the alginate synthesis pathway. (A) AUX1, Auxin-Resistant 1; TIR1: Transport inhibitor response protein 1; AUX/IAA, growth hormone primary response genes; ARF, Auxin Response Factors; GH3, growth hormone amide synthase gene; SAUR, growth hormone up-regulated small RNA gene. (B) ASP, Asparagine synthetase; GOT, Aspartate aminotransferase; PPAR, Peroxisome Proliferator-Activated Receptor; LS, Littorina Synthase; CYP, enzyme tropine synthase; H6H, ranolazine 6B-hydroxylase. (C) PAL, phenylalanine deaminase; CHS, chalcone synthase; CHl, chalcone isomerase; F3H, flavonol 3-hydroxylase; F3’H, flavonol 3’-hydroxylase; DFR, dihydroflavonol 4-reductase; ANR, erythrocyanidin reductase; ANS, anthocyanin synthase; 3GT, flavonol 3-0-glucosyltransferase; 3RT, cornflavonoid 3-rutinoside. (D) TPS, trehalose phosphate synthase; T6P, trehalose-6-phosphate
